MNXR187626: reaction in the MetaNetX namespace

Reaction: LONG-CHAIN-KETONE + a reduced factor 420 = Secondary-Alcohols + an oxidized factor 420
Not balanced or not checked.

The same reaction in each source database:
- ModelSEED rxn47773: H+ + Oxidized-Factor-F420 + Secondary-Alcohols = LONG-CHAIN-KETONE + Reduced-Factor-F420
